Kinetic measurements of one enzymatic reaction
Burkholderia pseudomallei: D-sedoheptulose 7-phosphate isomerase (EC 5.3.1.28), gmhA (Q93UJ2). Source: The structure of sedoheptulose-7-phosphate isomerase from Burkholderia pseudomallei reveals a zinc binding site at the heart of the active site (PMID 20447408).
  - forward direction; cofactor Zn2+; rate law Michaelis-Menten; recombinant; 37 °C; concentration(unknown compound) 0.036 to 0.09 mg/ml, concentration(D-Sedoheptulose 7-phosphate) 0 to 0.0015 M, kcat 0.5 ± 0.1 s^-1, Km(D-Sedoheptulose 7-phosphate) 0.0004 ± 0.0002 M, kcat/Km(D-Sedoheptulose 7-phosphate) 1200 M^-1 s^-1
  - forward direction; cofactor Zn2+
Mycobacterium tuberculosis: D-sedoheptulose 7-phosphate isomerase (EC 5.3.1.28), gmhA (P9WGG1). Source: Structural and functional characterization of M. tuberculosis sedoheptulose-7-phosphate isomerase, a critical enzyme involved in lipopolysaccharide biosynthetic pathway (PMID 33257730).
  - forward direction; cofactor Zn2+; rate law Michaelis-Menten; recombinant; 22 °C; kcat 0.45 ± 0.02 s^-1, Km(D-Sedoheptulose 7-phosphate) 0.00031 ± 6e-05 M, concentration(D-Sedoheptulose 7-phosphate) 0 to 0.003 M, kcat/Km(D-Sedoheptulose 7-phosphate) 1450 M^-1 s^-1, concentration(unknown compound) 3.1e-10 M
  - forward direction; cofactor Zn2+

Reaction: D-Sedoheptulose 7-phosphate <-> D-Glycero-alpha-D-manno-heptose 7-phosphate (SABIO-RK)